Pathway figure: a The cartoon depicts four possible mechanisms responsible for the complex formation between VEGFR2 and AVB3 on the surface of endothelial cells and the functional consequences of this cross-talk
Paper: Cooperation between integrin αvβ3 and VEGFR2 in angiogenesis. Payaningal R. Somanath, et al. Angiogenesis. ;12(2):177-185. PMC2863048, F1

Caption: a The cartoon depicts four possible mechanisms responsible for the complex formation between VEGFR2 and αVβ3 on the surface of endothelial cells and the functional consequences of this cross-talk. Activation-induced complex was demonstrated in [, ], direct binding of extracellular domains was shown in [], cross linking by transglutaminases was demonstrated in [], possible coupling by the common ligands suggested based on []. Physiological and pathological consequences of the interplay between these two receptors are discussed in [, , ]. b The diagram shows possible sequence of molecular events involved in interaction between VEGFR2 and αVβ3. As discussed in the text, the process is likely to be initiated by activation of VEGFR2 by VEGF, possibly, by intracellular-autocrine loop. It followed by the recruitment of c-src to phosphorylated VEGFR2 together with activation of a number of other signaling molecules. C-Src phosphorylates cytoplasmic domain of αVβ3 and in concert with other kinases (e.g. PI3K pathway) promote activation of this integrin, which, in turn, ultimately results in its conformational changes and increase in ligand binding affinity. Ligation of integrin triggers outside-in signaling which further augments cell activation
